One subsystem of iECSF_1327, a genome-scale metabolic model of Escherichia coli SE15: 7 reactions and 4 genes.

- L-tartrate [periplasm] <-> L-tartrate [cytosol]. Tartrate facilitated transport periplasm, no gene assigned.
- Aminoimidazole-riboside [periplasm] <-> Aminoimidazole-riboside [cytosol]. Aminoimidazole riboside facilitated transport periplasm, no gene assigned.
- ATP [cytosol] + L Cystine [periplasm] + H2O [cytosol] -> ADP [cytosol] + L Cystine [cytosol] + H+ [cytosol] + Phosphate [cytosol]. L cystine uptake via ABC system periplasm (EC 3.6.3.21), no gene assigned.
- H+ [periplasm] + D-Xylose [periplasm] -> H+ [cytosol] + D-Xylose [cytosol]. D-xylose transport in via proton symport (periplasm), encoded by ECSF_0023.
- Deoxyribose [periplasm] + H+ [periplasm] <-> Deoxyribose [cytosol] + H+ [cytosol]. Deoxy D ribose transport via proton symport periplasm, encoded by ECSF_4184.
- 2 H+ [periplasm] + Oxaloacetate [periplasm] -> 2 H+ [cytosol] + Oxaloacetate [cytosol]. Oxaloacetate transport via proton symport 2 H  periplasm, encoded by ECSF_3356.
- 4-Hydroxyphenylacetate [periplasm] + H+ [periplasm] -> 4-Hydroxyphenylacetate [cytosol] + H+ [cytosol]. 4 hydroxyphenylacetate transport in via proton symport periplasm, encoded by ECSF_2126.

Genes: ECSF_0023, ECSF_4184, ECSF_3356, ECSF_2126

Subsystem: Transport Inner Membrane